arecoline 1-oxide
Homo sapiens, Comparative Toxicogenomics Database, MeSH C518971

Effects on cell and tissue processes:
- 1-aminobenzotriazole inhibits the reaction [arecoline 1-oxide results in increased positive regulation of reactive oxygen species biosynthetic process], in Liver, Cell Line (PMID 29964313)
- Methimazole inhibits the reaction [arecoline 1-oxide results in increased positive regulation of reactive oxygen species biosynthetic process], in Liver, Cell Line (PMID 29964313)
- MitoTEMPO inhibits the reaction [arecoline 1-oxide results in increased positive regulation of reactive oxygen species biosynthetic process], in Liver, Cell Line (PMID 29964313)
